# Columbin
KEGG compound C09077

[Properties]
* Formula: C20H22O6
* Exact mass: 358.1416
* Mol weight: 358.3851

[Classification]
* Phytochemical compounds > Terpenoids > Diterpenoids (C20) > Clerodanes

[Cross-references]
* CAS: 546-97-4
* PubChem: 11269
* ChEBI: 3829
* KNApSAcK: C00003417
* 3DMET: B02665
* NIKKAJI: J9.412I
